Mitochondrial pathway: Tetrahydrobiopterin synthesis
Species: Mus musculus
Database: MitoCarta3.0 (Rath et al. 2021, PMID:33174596)
Parent terms: is a Metals and cofactors

Members (3):
- Pcbd2 (pterin 4 alpha carbinolamine dehydratase/dimerization cofactor of hepatocyte nuclear factor 1 alpha (TCF1) 2)
- Qdpr (quinoid dihydropteridine reductase): (matrix)
- Spr (sepiapterin reductase)
